Relations of Homo sapiens LINC00326 in Comparative Toxicogenomics Database, through Pathway Commons

LINC00326 is affected by 2,3,7,8-tetrachlorodibenzodioxine [PMID 21632981]; Resveratrol [PMID 23557933]; aflatoxin B1 [PMID 27153756].